MNXR122071: steroid 22S-hydroxylase

Reaction: 24Z-ethylidene-cholest-5-en-3beta,22S-diol + an oxidized flavin + H2O = a reduced flavin + O2 + isofucosterol
Not balanced or not checked.
Compounds:
- 24Z-ethylidene-cholest-5-en-3beta,22S-diol (MNXM13511; chebi:173031), C29H48O2, charge 0, SMILES C/C=C(/C[C@H](O)[C@@H](C)[C@H]1CC[C@H]2[C@@H]3CC=C4C[C@@H](O)CC[C@]4(C)[C@H]3CC[C@]12C)C(C)C
- an oxidized flavin (MNXM729100; chebi:60531), C12H8N4O2*, charge -1, SMILES [*]N1C2=CC(C)=C(C)C=C2N=C2C(=O)[N-]C(=O)N=C21
- H2O (WATER; mnx:WATER), H2O, charge 0, SMILES [H]O[H]
- a reduced flavin (MNXM728238; chebi:62787), C12H11N4O2*, charge 0, SMILES [*]N1C2=CC(C)=C(C)C=C2NC2=C1NC(=O)NC2=O
- O2 (MNXM735438; chebi:15379), O2, charge 0, SMILES O=O
- isofucosterol (MNXM737160; chebi:28604), C29H48O, charge 0, SMILES C/C=C(/CC[C@@H](C)[C@H]1CC[C@H]2[C@@H]3CC=C4C[C@@H](O)CC[C@]4(C)[C@H]3CC[C@]12C)C(C)C
EC numbers: 1.14.14.178 (steroid 22S-hydroxylase)

The same reaction in each source database:
- MetaCyc RXN-7877: isofucosterol + dioxygen + a reduced [NADPH-hemoprotein reductase] => (22S)-22-hydroxy-isofucosterol + H2O + an oxidized [NADPH-hemoprotein reductase]
